Cytochrome b (gene MT-CYB, UniProt P00156, HMDBP00989); also called Complex III subunit 3, Complex III subunit III, Cytochrome b-c1 complex subunit 3, Ubiquinol-cytochrome-c reductase complex cytochrome b subunit

Organism: Homo sapiens
Location: Mitochondrion inner membrane; Multi-pass membrane protein
General function: Involved in respiratory electron transport chain
Specific function: Component of the ubiquinol-cytochrome c reductase complex (complex III or cytochrome b-c1 complex), which is a respiratory chain that generates an electrochemical potential coupled to ATP synthesis
Domains: Cytochrom_B_C (PF00032), Cytochrom_B_N (PF00033)

Associated metabolites
Heme

Gene Ontology
Component: cell part; membrane
Function: electron carrier activity; oxidoreductase activity; catalytic activity
Process: metabolic process; cellular metabolic process; generation of precursor metabolites and energy; electron transport chain; respiratory electron transport chain

References
PMID 7219534, PMID 7530363, PMID 11130070, PMID 1757091, PMID 9806551, PMID 11553319, PMID 1732158, PMID 12022039, PMID 10453733, PMID 10508508, PMID 7623448, PMID 6100559, PMID 11047755, PMID 8910895, PMID 9818877, PMID 10502593, PMID 10960495, PMID 11601507, PMID 11464242, PMID 11891837, PMID 12905068